Compound: Picrasin G
KEGG compound C17054

Properties:
- Formula: C21H28O7
- Exact mass: 392.1835
- Mol weight: 392.4428

Classification:
- Phytochemical compounds > Terpenoids > Triterpenoids (C30) > Dammarenes

Cross-references:
- CAS: 35598-69-7
- PubChem: 96023532
- ChEBI: 80894
- NIKKAJI: J34.270J
